hsa-miR-599
Mus musculus, miRTarBase

Content: experimentally tested microRNA to target interactions; genes are those of the organism named

Weak evidence from HITS-CLIP聽, PMID 24038734 (1):
- Rab1a (RAB1A, member RAS oncogene family)
